Curated chemical-gene interactions, Comparative Toxicogenomics Database
Organism: Mus musculus

The compound results in increased activity of protein:
- Bdkrb2, Mmp9, Plg (PMID 15339989)

The compound results in decreased expression of mRNA:
- Serpine1 (PMID 15339989)

The compound results in decreased expression of protein:
- Serpine1 (PMID 15339989)

Interactions in context:
- FR 173657 inhibits the reaction [the compound results in increased activity of PLG protein] (PMID 15339989)
- FR 173657 inhibits the reaction [the compound results in decreased expression of SERPINE1 mRNA] (PMID 15339989)

Compound: benazepril (MeSH C044946)
